Pathway figure: Transmission of the classical Hedgehog (Hh) signaling pathway
Paper: Probing the biological efficacy and mechanistic pathways of natural compounds in breast cancer therapy via the Hedgehog signaling pathway. Yining Cheng, et al. J Pharm Anal. 2025 Apr;15(4). PMC12023894, F1
Candidate Homo sapiens genes, from OCR of the figure and alias matching: IHH, SHH, DHH, KIF7, PTCH1, SMO, SUFU, GLI1, GLI3, GLI2, PTCH2

Caption: The transmission of the classical Hedgehog (Hh) signaling pathway. (A) In the signal-off state, patched 1 (PTCH1) inhibits smoothened (SMO), GLI transcription factors are phosphorylated and degraded, and Hh target genes are suppressed. (B) In the signal-on state, Hh signaling relieves PTCH1 inhibition of SMO, activated GLI transcription factors enter the nucleus, and initiate transcription of Hh target genes. PKA: protein kinase A; CKI: casein kinase I; GSK-3β: glycogen synthase kinase 3 beta; Kif7: kinesin family member 7; SUFU: suppressor of fused; GLI1: GLI family zinc finger 1; GLI2: GLI family zinc finger 2; GLI3: GLI family zinc finger 3; GLI3R: GLI family zinc finger 3 repressor; β-Trcp: beta-transducin repeat-containing protein; IHH: Indian Hedgehog; SHH: Sonic Hedgehog; DHH: Desert Hedgehog; GLI1/2-ACT: GLI1 and GLI2 activator forms
